MNXR120004: reaction in the MetaNetX namespace

Reaction: O-[5-(oxidonitroso)-4-oxocyclohex-2-en-1-ylidenenitroso]oxidanidolate (MNXM1101957) + a reduced factor 420 (MNXM5291) = 2,4-dinitrocyclohexan-1-one (MNXM1106799) + an oxidized factor 420 (MNXM737667)
Not balanced or not checked.

The same reaction in each source database:
- MetaCyc RXN-16308: O-[5-(oxidonitroso)-4-oxocyclohex-2-en-1-ylidenenitroso]oxidanidolate + a reduced factor 420 + 2 H+ => 2,4-dinitrocyclohexan-1-one + an oxidized factor 420
